urea degradation II (MetaCyc pathway; reactions matched in BKMS-react)

- urease (EC 3.5.1.5) [Arabidopsis thaliana URE; Bacillus subtilis subsp. subtilis str. 168 ureC, ureB, ureA]: urea + H2O = CO2 + 2 NH3
   note: natural substrates
   ids: KEGG R00131; MetaCyc UREASE-RXN; SABIO-RK 289; BRENDA BR22694
Gene names in square brackets are Swiss-Prot proteins with that EC number.